Reaction: CMP + Sialyl-3-paragloboside = CMP-N-acetyl-beta-neuraminate + Lactoneotetraosylceramide
Not balanced or not checked.
Compounds:
- CMP (MNXM1103302; chebi:60377), C9H12N3O8P, charge -2, SMILES NC1=NC(=O)N([C@@H]2O[C@H](COP(=O)([O-])[O-])[C@@H](O)[C@H]2O)C=C1
- Sialyl-3-paragloboside (MNXM9109; biggM:acngal14acglcgalgluside_hs), C56H95N3O31*, charge -1, SMILES [*]C(=O)N[C@@H](CO[C@@H]1O[C@H](CO)[C@@H](O[C@@H]2O[C@H](CO)[C@H](O)[C@H](O[C@@H]3O[C@H](CO)[C@@H](O[C@@H]4O[C@H](CO)[C@H](O)[C@H](O[C@]5(C(=O)[O-])C[C@H](O)[C@@H](NC(C)=O)C([C@H](O)[C@H](O)CO)O5)[C@H]4O)[C@H](O)[C@H]3NC(C)=O)[C@H]2O)[C@H](O)[C@H]1O)[C@H](O)/C=C/CCCCCCCCCCCCC
- CMP-N-acetyl-beta-neuraminate (MNXM1103953; chebi:57812), C20H29N4O16P, charge -2, SMILES CC(=O)N[C@H]1[C@H]([C@H](O)[C@H](O)CO)O[C@](OP(=O)([O-])OC[C@H]2O[C@@H](N3C=CC(N)=NC3=O)[C@H](O)[C@@H]2O)(C(=O)[O-])C[C@@H]1O
- Lactoneotetraosylceramide (MNXM6313; biggM:gal14acglcgalgluside_hs), C45H79N2O23*, charge 0, SMILES [*]C(=O)N[C@@H](CO[C@@H]1O[C@H](CO)[C@@H](O[C@@H]2O[C@H](CO)[C@H](O)[C@H](O[C@@H]3O[C@H](CO)[C@@H](O[C@@H]4O[C@H](CO)[C@H](O)[C@H](O)[C@H]4O)[C@H](O)[C@H]3NC(C)=O)[C@H]2O)[C@H](O)[C@H]1O)[C@H](O)/C=C/CCCCCCCCCCCCC

The same reaction in each source database:
- BiGG: H+ + Sialyl-3-paragloboside + CMP C9H12N3O8P = CMP-N-acetylneuraminate + Lactoneotetraosylceramide

Names: Type 2 lactosamine alpha-2,3-sialyltransferase
EC numbers: 2.4.99.10 (Transferred entry: 2.4.99.6)
Source identifiers: BiGG ST3GAL61g
MetaNetX MNXR104551
